# Glycine
Organism: Homo sapiens

Receptors in cell-cell communication lists:
GLRA1 (Glycine receptor subunit alpha-1): listed by MEBOCOST, MetaLinksDB; metabolite receptor; metabolite activation; score 963
GLRA2 (Glycine receptor subunit alpha-2): listed by MEBOCOST, MetaLinksDB; metabolite receptor; metabolite activation; score 936
GLRA3 (Glycine receptor subunit alpha-3): listed by MEBOCOST, MetaLinksDB; metabolite receptor; metabolite activation; score 914
GLRB (Glycine receptor subunit beta): listed by MEBOCOST, MetaLinksDB; metabolite receptor; metabolite activation; score 939
GPRC6A (G protein-coupled receptor family C group 6 member A): listed by MEBOCOST, MetaLinksDB; metabolite receptor; metabolite activation; metabolite binding; score 800
GRIN1 (Glutamate receptor ionotropic, NMDA 1): listed by MEBOCOST, MetaLinksDB; metabolite receptor; metabolite activation; PMID 28262924
GRIN2A (Glutamate receptor ionotropic, NMDA 2A): listed by MEBOCOST, MetaLinksDB; metabolite receptor; metabolite activation; metabolite inhibition; score 991
GRIN2B (Glutamate receptor ionotropic, NMDA 2B): listed by MEBOCOST, MetaLinksDB; metabolite receptor; metabolite activation
GRIN2C (Glutamate receptor ionotropic, NMDA 2C): listed by MEBOCOST, MetaLinksDB; metabolite receptor; metabolite activation
GRIN2D (Glutamate receptor ionotropic, NMDA 2D): listed by MEBOCOST, MetaLinksDB; metabolite receptor; metabolite activation
SLC6A5 (Sodium- and chloride-dependent glycine transporter 2): listed by MEBOCOST, MetaLinksDB; metabolite transporter; metabolite activation
SLC6A9 (Sodium- and chloride-dependent glycine transporter 1): listed by MEBOCOST, MetaLinksDB; metabolite transporter; metabolite activation
ACKR3 (Atypical chemokine receptor 3): listed by MetaLinksDB; metabolite binding; score 283
ADORA1 (Adenosine receptor A1): listed by MetaLinksDB; metabolite binding; score 335
ADORA2A (Adenosine receptor A2a): listed by MetaLinksDB; metabolite binding; score 335
ADORA2B (Adenosine receptor A2b): listed by MetaLinksDB; metabolite binding; score 283
ADRA1A (Alpha-1A adrenergic receptor): listed by MetaLinksDB; metabolite binding; score 283
ADRA1B (Alpha-1B adrenergic receptor): listed by MetaLinksDB; metabolite binding; score 382
ADRA1D (Alpha-1D adrenergic receptor): listed by MetaLinksDB; metabolite binding; score 283
ADRA2A (Alpha-2A adrenergic receptor): listed by MetaLinksDB; metabolite binding; score 360
ADRA2C (Alpha-2C adrenergic receptor): listed by MetaLinksDB; metabolite binding; score 360
ADRB1 (Beta-1 adrenergic receptor): listed by MetaLinksDB; metabolite binding; score 335
ADRB2 (Beta-2 adrenergic receptor): listed by MetaLinksDB; metabolite binding; score 369
ADRB3 (Beta-3 adrenergic receptor): listed by MetaLinksDB; metabolite binding; score 335
AGTR1 (Type-1 angiotensin II receptor): listed by MetaLinksDB; metabolite binding; score 283
AGTR2 (Type-2 angiotensin II receptor): listed by MetaLinksDB; metabolite binding; score 338
APLNR (Apelin receptor): listed by MetaLinksDB; metabolite binding; score 349
AVPR1A (Vasopressin V1a receptor): listed by MetaLinksDB; metabolite binding; score 283
AVPR1B (Vasopressin V1b receptor): listed by MetaLinksDB; metabolite binding; score 283
AVPR2 (Vasopressin V2 receptor): listed by MetaLinksDB; metabolite binding; score 283
BDKRB1 (B1 bradykinin receptor): listed by MetaLinksDB; metabolite binding; score 283
BRS3 (Bombesin receptor subtype-3): listed by MetaLinksDB; metabolite binding; score 283
CCKAR (Cholecystokinin receptor type A): listed by MetaLinksDB; metabolite binding; score 386
CCKBR (Gastrin/cholecystokinin type B receptor): listed by MetaLinksDB; metabolite binding; score 547
CCR1 (C-C chemokine receptor type 1): listed by MetaLinksDB; metabolite binding; score 283
CCR3 (C-C chemokine receptor type 3): listed by MetaLinksDB; metabolite binding; score 283
CCR4 (C-C chemokine receptor type 4): listed by MetaLinksDB; metabolite binding; score 283
CCR5 (C-C chemokine receptor type 5): listed by MetaLinksDB; metabolite binding; score 383
CCR9 (C-C chemokine receptor type 9): listed by MetaLinksDB; metabolite binding; score 283
CNR1 (Cannabinoid receptor 1): listed by MetaLinksDB; metabolite binding; score 436
CNR2 (Cannabinoid receptor 2): listed by MetaLinksDB; metabolite binding; score 283
CXCR4 (C-X-C chemokine receptor type 4): listed by MetaLinksDB; metabolite binding; score 385
CXCR6 (C-X-C chemokine receptor type 6): listed by MetaLinksDB; metabolite binding; score 283
DRD2 (Dopamine receptor D2): listed by MetaLinksDB; metabolite binding; score 342
DRD3 (Dopamine receptor D3): listed by MetaLinksDB; metabolite binding; score 351
DRD4 (Dopamine receptor D4): listed by MetaLinksDB; metabolite binding; score 352
DRD5 (Dopamine receptor D5): listed by MetaLinksDB; metabolite binding; score 344
EDNRA (Endothelin-1 receptor): listed by MetaLinksDB; metabolite binding; score 283
EDNRB (Endothelin receptor type B): listed by MetaLinksDB; metabolite binding; score 283
FFAR4 (Free fatty acid receptor 4): listed by MetaLinksDB; metabolite binding; score 283
GALR1 (Galanin receptor type 1): listed by MetaLinksDB; metabolite binding; score 360
GALR2 (Galanin receptor type 2): listed by MetaLinksDB; metabolite binding; score 283
GALR3 (Galanin receptor type 3): listed by MetaLinksDB; metabolite binding; score 342
GHSR (Growth hormone secretagogue receptor type 1): listed by MetaLinksDB; metabolite binding; score 339
GLRA4: listed by MEBOCOST; metabolite receptor
GNRHR (Gonadotropin-releasing hormone receptor): listed by MetaLinksDB; metabolite binding; score 283
GPR119 (Glucose-dependent insulinotropic receptor): listed by MetaLinksDB; metabolite binding; score 283
GPR12 (G protein-coupled receptor 12): listed by MetaLinksDB; metabolite binding; score 283
GPR135 (G protein-coupled receptor 135): listed by MetaLinksDB; metabolite binding; score 283
GPR139 (Probable G protein-coupled receptor 139): listed by MetaLinksDB; metabolite binding; score 283
GPR142 (G protein-coupled receptor 142): listed by MetaLinksDB; metabolite binding; score 283
GPR148 (Probable G protein-coupled receptor 148): listed by MetaLinksDB; metabolite binding; score 283
GPR150 (Probable G protein-coupled receptor 150): listed by MetaLinksDB; metabolite binding; score 283
GPR151 (G protein-coupled receptor 151): listed by MetaLinksDB; metabolite binding; score 283
GPR173 (Probable G protein-coupled receptor 173): listed by MetaLinksDB; metabolite binding; score 283
GPR176 (G protein-coupled receptor 176): listed by MetaLinksDB; metabolite binding; score 283
GPR18 (N-arachidonyl glycine receptor): listed by MetaLinksDB; metabolite binding; score 800
GPR19 (Probable G protein-coupled receptor 19): listed by MetaLinksDB; metabolite binding; score 283
GPR22 (G protein-coupled receptor 22): listed by MetaLinksDB; metabolite binding; score 283
GPR26 (G protein-coupled receptor 26): listed by MetaLinksDB; metabolite binding; score 283
GPR27 (Probable G protein-coupled receptor 27): listed by MetaLinksDB; metabolite binding; score 283
GPR3 (G protein-coupled receptor 3): listed by MetaLinksDB; metabolite binding; score 283
GPR37 (Prosaposin receptor GPR37): listed by MetaLinksDB; metabolite binding; score 283
GPR37L1 (G protein-coupled receptor 37-like 1): listed by MetaLinksDB; metabolite binding; score 283
GPR39 (G protein-coupled receptor 39): listed by MetaLinksDB; metabolite binding; score 337
GPR45 (Probable G protein-coupled receptor 45): listed by MetaLinksDB; metabolite binding; score 283
GPR52 (G protein-coupled receptor 52): listed by MetaLinksDB; metabolite binding; score 283
GPR6 (G protein-coupled receptor 6): listed by MetaLinksDB; metabolite binding; score 283
GPR61 (G protein-coupled receptor 61): listed by MetaLinksDB; metabolite binding; score 283
GPR62 (G protein-coupled receptor 62): listed by MetaLinksDB; metabolite binding; score 283
GPR63 (Probable G protein-coupled receptor 63): listed by MetaLinksDB; metabolite binding; score 283
GPR65 (G protein-coupled receptor 65): listed by MetaLinksDB; metabolite binding; score 283
GPR78 (G protein-coupled receptor 78): listed by MetaLinksDB; metabolite binding; score 283
GPR83 (G protein-coupled receptor 83): listed by MetaLinksDB; metabolite binding; score 283
GPR84 (G protein-coupled receptor 84): listed by MetaLinksDB; metabolite binding; score 283
GPR85 (Probable G protein-coupled receptor 85): listed by MetaLinksDB; metabolite binding; score 283
GPR88 (G protein-coupled receptor 88): listed by MetaLinksDB; metabolite binding; score 283
GRPR (Gastrin-releasing peptide receptor): listed by MetaLinksDB; metabolite binding; score 347
HCRTR1 (Orexin/Hypocretin receptor type 1): listed by MetaLinksDB; metabolite binding; score 283
HCRTR2 (Orexin receptor type 2): listed by MetaLinksDB; metabolite binding; score 283
HRH2 (Histamine H2 receptor): listed by MetaLinksDB; metabolite binding; score 283
HRH3 (Histamine H3 receptor): listed by MetaLinksDB; metabolite binding; score 283
HRH4 (Histamine H4 receptor): listed by MetaLinksDB; metabolite binding; score 283
HTR1A (5-hydroxytryptamine receptor 1A): listed by MetaLinksDB; metabolite binding; score 350
HTR1B (5-hydroxytryptamine receptor 1B): listed by MetaLinksDB; metabolite binding; score 350
HTR1E (5-hydroxytryptamine receptor 1E): listed by MetaLinksDB; metabolite binding; score 336
HTR1F (5-hydroxytryptamine receptor 1F): listed by MetaLinksDB; metabolite binding; score 336
HTR2B (5-hydroxytryptamine receptor 2B): listed by MetaLinksDB; metabolite binding; score 283
HTR2C (5-hydroxytryptamine receptor 2C): listed by MetaLinksDB; metabolite binding; score 342
HTR4 (5-hydroxytryptamine receptor 4): listed by MetaLinksDB; metabolite binding; score 283
HTR5A (5-hydroxytryptamine receptor 5A): listed by MetaLinksDB; metabolite binding; score 283
HTR6 (5-hydroxytryptamine receptor 6): listed by MetaLinksDB; metabolite binding; score 283
HTR7 (5-hydroxytryptamine receptor 7): listed by MetaLinksDB; metabolite binding; score 388
KISS1R (KiSS-1 receptor): listed by MetaLinksDB; metabolite binding; score 283
LPAR1 (Lysophosphatidic acid receptor 1): listed by MetaLinksDB; metabolite binding; score 283
LPAR2 (Lysophosphatidic acid receptor 2): listed by MetaLinksDB; metabolite binding; score 283
LPAR3 (Lysophosphatidic acid receptor 3): listed by MetaLinksDB; metabolite binding; score 283
LTB4R (Leukotriene B4 receptor 1): listed by MetaLinksDB; metabolite binding; score 283
LTB4R2 (Leukotriene B4 receptor 2): listed by MetaLinksDB; metabolite binding; score 283
MC1R (Melanocyte-stimulating hormone receptor): listed by MetaLinksDB; metabolite binding; score 283
MC2R (Adrenocorticotropic hormone receptor): listed by MetaLinksDB; metabolite binding; score 283
MC3R (Melanocortin receptor 3): listed by MetaLinksDB; metabolite binding; score 283
MC4R (Melanocortin receptor 4): listed by MetaLinksDB; metabolite binding; score 283
MC5R (Melanocortin receptor 5): listed by MetaLinksDB; metabolite binding; score 283
MCHR1 (Melanin-concentrating hormone receptor 1): listed by MetaLinksDB; metabolite binding; score 283
MCHR2 (Melanin-concentrating hormone receptor 2): listed by MetaLinksDB; metabolite binding; score 283
MLNR (Motilin receptor): listed by MetaLinksDB; metabolite binding; score 283
NMBR (Neuromedin-B receptor): listed by MetaLinksDB; metabolite binding; score 283
NMUR1 (Neuromedin-U receptor 1): listed by MetaLinksDB; metabolite binding; score 283
NMUR2 (Neuromedin-U receptor 2): listed by MetaLinksDB; metabolite binding; score 368
NPBWR2 (Neuropeptides B/W receptor type 2): listed by MetaLinksDB; metabolite binding; score 283
NPFFR1 (Neuropeptide FF receptor 1): listed by MetaLinksDB; metabolite binding; score 283
NPFFR2 (Neuropeptide FF receptor 2): listed by MetaLinksDB; metabolite binding; score 283
NPSR1 (Neuropeptide S receptor): listed by MetaLinksDB; metabolite binding; score 283
NPY1R (Neuropeptide Y receptor type 1): listed by MetaLinksDB; metabolite binding; score 283
NPY2R (Neuropeptide Y receptor type 2): listed by MetaLinksDB; metabolite binding; score 283
NPY4R (Neuropeptide Y receptor type 4): listed by MetaLinksDB; metabolite binding; score 283
NPY5R (Neuropeptide Y receptor type 5): listed by MetaLinksDB; metabolite binding; score 283
NTSR1 (Neurotensin receptor type 1): listed by MetaLinksDB; metabolite binding; score 742
NTSR2 (Neurotensin receptor type 2): listed by MetaLinksDB; metabolite binding; score 691
OPN1LW (Long-wave-sensitive opsin 1): listed by MetaLinksDB; metabolite binding; score 283
OPN1SW (Short-wave-sensitive opsin 1): listed by MetaLinksDB; metabolite binding; score 283
OPN3 (Opsin-3): listed by MetaLinksDB; metabolite binding; score 283
OPN4 (Melanopsin): listed by MetaLinksDB; metabolite binding; score 351
OPN5 (Opsin-5): listed by MetaLinksDB; metabolite binding; score 283
OPRD1 (Delta-type opioid receptor): listed by MetaLinksDB; metabolite binding; score 335
OPRK1 (Kappa-type opioid receptor): listed by MetaLinksDB; metabolite binding; score 283
OPRL1 (Nociceptin receptor): listed by MetaLinksDB; metabolite binding; score 283
OPRM1 (Mu-type opioid receptor): listed by MetaLinksDB; metabolite binding; score 456
OXTR (Oxytocin receptor): listed by MetaLinksDB; metabolite binding; score 283
PRLHR (Prolactin-releasing peptide receptor): listed by MetaLinksDB; metabolite binding; score 283
PROKR1 (Prokineticin receptor 1): listed by MetaLinksDB; metabolite binding; score 283
PROKR2 (Prokineticin receptor 2): listed by MetaLinksDB; metabolite binding; score 283
PTGDR (Prostaglandin D2 receptor): listed by MetaLinksDB; metabolite binding; score 283
PTGER1 (Prostaglandin E2 receptor EP1 subtype): listed by MetaLinksDB; metabolite binding; score 283
PTGER2 (Prostaglandin E2 receptor EP2 subtype): listed by MetaLinksDB; metabolite binding; score 283
PTGER3 (Prostaglandin E2 receptor EP3 subtype): listed by MetaLinksDB; metabolite binding; score 283
PTGER4 (Prostaglandin E2 receptor EP4 subtype): listed by MetaLinksDB; metabolite binding; score 283
PTGFR (Prostaglandin F2-alpha receptor): listed by MetaLinksDB; metabolite binding; score 283
PTGIR (Prostacyclin receptor): listed by MetaLinksDB; metabolite binding; score 283
PTPRB (Receptor-type tyrosine-protein phosphatase beta): listed by MetaLinksDB; metabolite binding; score 445
PTPRD (Receptor-type tyrosine-protein phosphatase delta): listed by MetaLinksDB; metabolite binding; score 723
PTPRE (Receptor-type tyrosine-protein phosphatase epsilon): listed by MetaLinksDB; metabolite binding; score 620
PTPRF (Receptor-type tyrosine-protein phosphatase F): listed by MetaLinksDB; metabolite binding; score 723
PTPRG (Receptor-type tyrosine-protein phosphatase gamma): listed by MetaLinksDB; metabolite binding; score 620
PTPRH (Receptor-type tyrosine-protein phosphatase H): listed by MetaLinksDB; metabolite binding; score 445
PTPRJ (Receptor-type tyrosine-protein phosphatase eta): listed by MetaLinksDB; metabolite binding; score 445
PTPRK (Receptor-type tyrosine-protein phosphatase kappa): listed by MetaLinksDB; metabolite binding; score 582
PTPRM (Receptor-type tyrosine-protein phosphatase mu): listed by MetaLinksDB; metabolite binding; score 582
PTPRN (Receptor-type tyrosine-protein phosphatase-like N): listed by MetaLinksDB; metabolite binding; score 445
PTPRN2 (Receptor-type tyrosine-protein phosphatase N2): listed by MetaLinksDB; metabolite binding; score 445
PTPRO (Receptor-type tyrosine-protein phosphatase O): listed by MetaLinksDB; metabolite binding; score 445
PTPRR (Receptor-type tyrosine-protein phosphatase R): listed by MetaLinksDB; metabolite binding; score 445
PTPRT (Receptor-type tyrosine-protein phosphatase T): listed by MetaLinksDB; metabolite binding; score 582
PTPRU (Receptor-type tyrosine-protein phosphatase U): listed by MetaLinksDB; metabolite binding; score 582
PTPRZ1 (Receptor-type tyrosine-protein phosphatase zeta): listed by MetaLinksDB; metabolite binding; score 620
QRFPR (Pyroglutamylated RF-amide peptide receptor): listed by MetaLinksDB; metabolite binding; score 283
RHO (Rhodopsin): listed by MetaLinksDB; metabolite binding; score 390
RXFP3 (Relaxin-3 receptor 1): listed by MetaLinksDB; metabolite binding; score 283
RXFP4 (Relaxin-3 receptor 2): listed by MetaLinksDB; metabolite binding; score 283
SLC16A10 (Monocarboxylate transporter 10): listed by MEBOCOST; metabolite transporter
SLC36A1 (Proton-coupled amino acid transporter 1): listed by MEBOCOST; metabolite transporter
SSTR1 (Somatostatin receptor type 1): listed by MetaLinksDB; metabolite binding; score 380
SSTR2 (Somatostatin receptor type 2): listed by MetaLinksDB; metabolite binding; score 345
SSTR4 (Somatostatin receptor type 4): listed by MetaLinksDB; metabolite binding; score 345
SSTR5 (Somatostatin receptor type 5): listed by MetaLinksDB; metabolite binding; score 351
TAAR1 (Trace amine-associated receptor 1): listed by MetaLinksDB; metabolite binding; score 283
TAAR2 (Trace amine-associated receptor 2): listed by MetaLinksDB; metabolite binding; score 283
TAAR5 (Trace amine-associated receptor 5): listed by MetaLinksDB; metabolite binding; score 283
TAAR6 (Trace amine-associated receptor 6): listed by MetaLinksDB; metabolite binding; score 283
TAAR8 (Trace amine-associated receptor 8): listed by MetaLinksDB; metabolite binding; score 283
TBXA2R (Thromboxane A2 receptor): listed by MetaLinksDB; metabolite binding; score 283
TRHR (Thyrotropin-releasing hormone receptor): listed by MetaLinksDB; metabolite binding; score 283
UTS2R (Urotensin-2 receptor): listed by MetaLinksDB; metabolite binding; score 283